EC 2.1.1.8: histamine N-methyltransferase

Class: Transferases (EC 2.-.-.-) > Transferring one-carbon groups (EC 2.1.-.-) > Methyltransferases (EC 2.1.1.-)
Reaction catalysed:
- histamine + S-adenosyl-L-methionine = N(tau)-methylhistamine + S-adenosyl-L-homocysteine + H(+)
Rhea reactions: histamine + S-adenosyl-L-methionine = N(tele)-methylhistamine + S-adenosyl-L-homocysteine + H(+) (RHEA:19301)

Swiss-Prot proteins (11 in 10 organisms):
- Bos taurus (Bovine): HNMT (Q58DV7)
- Cavia porcellus (Guinea pig): HNMT (Q9EST2)
- Danio rerio (Zebrafish) (Brachydanio rerio): hnmt (Q6DC37)
- Homo sapiens (Human): HNMT (P50135)
- Mus musculus (Mouse): Hnmt (Q91VF2)
- Pongo abelii (Sumatran orangutan) (Pongo pygmaeus abelii): HNMT (Q5R7C3)
- Rattus norvegicus (Rat): Hnmt (Q01984)
- Tetraodon nigroviridis (Spotted green pufferfish) (Chelonodon nigroviridis): hnmt (Q4SBY6)
- Xenopus laevis (African clawed frog): hnmt-a (Q5U4V2), hnmt-b (Q7SYS9)
- Xenopus tropicalis (Western clawed frog) (Silurana tropicalis): hnmt (Q0V9P1)
